Possible Homo sapiens genes, matched automatically to the figure's text: MSC, NEDD4, EGFR, GRB2, PTEN, TRIM21, MYD88, EZH2, TRIM2, MTOR, GPX1, KEAP1, NLRP3, IL3

Caption: Mechanisms of action of MSCs in endothelial cells in diabetic retinopathy: MSC can reduce inflammatory responses by inhibiting neuronal precursor cell-expressed developmentally downregulated 4 activation of the PTEN/AKT signaling pathway; VEGF promotes the survival of pancreatic islet microvascular endothelial cells through activation of the PI-3 K/AKT/m-TOR/eNOS and p38/MAPK signaling pathways; MSCs attenuate oxidative stress and apoptosis in endothelial cells through the Sirt1/AMPK/PGC-1α pathway; MSC-exo reduced hyperglycemia-induced retinal damage and decreased hyperglycemia-induced retinal apoptosis, inflammation, and angiogenesis by activating the HIF-1α/EZH2/PGC-1α signaling pathway via miR-5068 and miR-10228; MSC JAK/STAT signaling pathway induced phosphorylation of the Nrf2, which resulted in the activation of the Keap1-Nrf2-ARE signaling pathway to activate can resist oxidative stress and inflammatory response; MSC-Exos activates STAT5 signaling pathway through miR-222, which can significantly improve bFgF and IL-3, and inhibit neovascularization; MSC-Exos attenuates inflammation by activating P65 through the signaling pathway of NF-κB; MSC activates P65 through the MAP3K1/MAPKK/MAPKK/SIR pathway, thereby inhibiting NF-κB p65 phosphorylation to attenuate the inflammatory response in DR; MSC-exos, through miR-22-3p, can activate the signaling pathway of NF-κB and reduce the levels of inflammatory factors such as NLRP3, ASC, caspase-1, and IL-1β in retina
Paper: Therapeutic potential of mesenchymal stem cells in ocular degenerative disorders. Yi Xiang, et al. J Transl Med. 2026;24(NA). PMC13041465, F1
Pathway figure: Therapeutic potential of mesenchymal stem cells in ocular degenerative disorders
